Candidate Homo sapiens genes, from OCR of the figure and alias matching: SGCG, F10, CS, RPS18, PSENEN, PRDX6

Caption: Schematic representation of the biosynthetic pathway leading to aliphatic glucosinolates, indole glucosinolates and their respective hydrolysis products in Arabidopsis thaliana root. Arrows between compounds represent the major enzymes (in red font) involved in the biosynthesis of glucosinolates. Glucosinolates are characterized by having a common core structure containing a β-d-glucopyranose residue (orange background) linked to a sulfated thiohydroximate (green background) with a variable side chain R group (blue background). Side-chain elongation of the precursor amino acid methionine (one to six methylene groups are sequentially inserted into the methionine side chain) is shown on a dark pink background. Glucosinolate side-chain modification is shown on a grey background. Glucosinolates are released from the vacuole and brought into contact with endogenous thioglucosidases called myrosinases such as Penetration2 (PEN2) or β-thioglucoside glucohydrolases (TGG) that mediate the degradation of glucosinolates to a variety of products, including isothiocyanates, thiocyanates, nitriles, and epithionitriles (yellow background). Abbreviations for intact glucosinolates and full names: 3mtp, 3-methylthiopropyl glucosinolate; 3msp, glucoiberin; 3ohp, 3-hydroxypropyl glucosinolate; 2prop, sinigrin; 3bzo, glucomalcomiin; 4mtb, glucoerucin; 4msb, glucoraphanin; 4ohb, 4-hydroxybutyl glucosinolate; 4bzo, 4-benzoyloxybutyl; 3but, gluconapin; 2OH-3but, progoitrin; 5mtp, 5-methylthiopentyl glucosinolate; 5msp, 5-methylsulfinylpentyl glucosinolate; 4-pentenyl, 4-pentenyl glucosinolate; 2OH-4pent, 2-hydroxy-4-pentenyl (or gluconapoleiferin); 6mth, 6-methylthiohexyl (or glucolesquerellin); 6msh, 6-methylsulfinylhexyl (or glucohesperin); 7mth, 7-methylthioheptyl glucosinolate; 7msh, 7-methylsulfinylheptyl (or glucoibarin); 8-mto, 8-methylthiooctyl glucosinolate; 8mso, 8-methylsulfinyloctyl (or glucohirsutin); I3M, glucobrassicin; 1OHI3M, 1-hydroxyglucobrassicin; 4OHI3M, 4-hydroxyglucobrassicin; NMOI3M, neoglucobrassicin; 4MOI3M, 4-methoxyglucobrassicin.
Paper: Analytical Methods for Quantification and Identification of Intact Glucosinolates in Arabidopsis Roots Using LC-QqQ(LIT)-MS/MS. Kourosh Hooshmand, et al. Metabolites. 2021 Jan;11(1):47. PMC7826904, F1
Pathway figure: Biosynthetic pathway leading to aliphatic glucosinolates, indole glucosinolates and their respective hydrolysis products in Arabidopsis thaliana root
